Kinetic measurements of one enzymatic reaction
Enterococcus faecalis: Acyltransferases (EC 2.3.1).
  forward direction; rate law Michaelis-Menten; recombinant; pH 7, 37 °C; Km(Ribostamycin sulfate) 0.000131 ± 2.5e-05 M, concentration(Acetyl-CoA) 0.0003 M, kcat 0.37 ± 0.04 s^-1, kcat/Km(Ribostamycin sulfate) 2800 M^-1 s^-1
  forward direction; rate law Michaelis-Menten; recombinant; pH 7, 37 °C; concentration(Acetyl-CoA) 0.0003 M, Km(Ribostamycin sulfate) 2.87e-05 ± 7.7e-06 M, kcat 0.01 ± 0 s^-1, kcat/Km(Ribostamycin sulfate) 210 M^-1 s^-1
  forward direction; rate law Michaelis-Menten; recombinant; pH 7, 37 °C; kcat/Km(Ribostamycin sulfate) 300 M^-1 s^-1, Km(Ribostamycin sulfate) 0.00012 ± 3e-05 M, concentration(Acetyl-CoA) 0.0003 M, kcat 0.04 ± 0 s^-1

Reaction: Acetyl-CoA + Ribostamycin sulfate <-> Coenzyme A + N6'-Acetylribostamycin (SABIO-RK)